pyrimidine deoxyribonucleosides salvage

Organisms with evidence: Bacillus anthracis, Bacillus subtilis, Glycine max, Homo sapiens, Mycobacterium tuberculosis, Pisum sativum, Arabidopsis thaliana
Source: PlantCyc 17.0

Identifier: PWY-7199
Pathway class: Pyrimidine Nucleotide Salvage
Part of: superpathway of pyrimidine deoxyribonucleoside salvage
Linked pathways: dTMP -> pyrimidine deoxyribonucleotide phosphorylation; dCMP -> pyrimidine deoxyribonucleotide phosphorylation; thymidine -> transport; 2'-deoxycytidine -> transport
Expected taxonomic range: Amoebozoa; Metazoa; Viridiplantae; Bacteria; Archaea
References: PMID 7494863, 19563437, 21828290, 3048401, 402352, 22897443

Summary:
General Background Deoxyribonucleotides are synthesised de novo at the diphosphate level through reduction of the 2’-hydroxyl group of the corresponding ribonucleotides (see pyrimidine deoxyribonucleotides de novo biosynthesis I). This reduction is mediated by the key enzyme ribonucleoside-diphosphate reductase. The de novo synthesis of ribonucleotides is very expensive, and organisms have adapted to salvage potential precursors from their environment. Since nucleotides can not be imported into the cell due to the negative charge of the phosphate groups, salvage is limited to free bases and nucleosides. Salvage is very important for many types of organisms and cells. It has been shown that in quiescent or terminally differentiated mammalian cells, resting in the G0 phase, ribonucleotide reductase is not produced due to a block during transcription and the cells rely on salvage for deoxyribonucleotides for DNA repair [PMID 3044582, 1696835]. Similarly, the salvage pathway is the sole provider of deoxyribonucleotides to be used in DNA repair or mitochondrial DNA replication in G1 cells. Studies with the plant Arabidopsis thaliana showed that uracil salvage is necessary for early development [PMID 19563437] and that uridine salvage plays a crucial role in photoassimilate allocation and partioning [PMID 21828290]. The deoxyribonucleosides enter through the cell membrane by facilitated diffusion via a low affinity, high capacity, non-concentrative nucleoside carrier protein with a wide specificity, possessed by almost all animal cells [PMID 3048401]. The next step in the salvage pathway is the phosphorylation of the nucleosides to monophosphates. Once phosphorylation occurs, the nucleotides are trapped intracellularly due to their negative charge. About This Pathway Deoxyribonucleoside kinases salvage deoxyribonucleosides by phosphorylating them at the 5' position. The key enzymes in the salvage of pyrimidine deoxyribonucleosides are thymidine kinase (EC 2.7.1.21) (which also phosphorylates deoxyuridine) and deoxycytidine kinase (EC 2.7.1.74). This salvage pathway is well characterized in bacteria [PMID 402352], mammals [PMID 7494863], and plants [PMID 22897443]. Mammalian cells contain both of these kinases. In humans deoxycytidine kinase is encoded by the DCK gene, while two isozymes, encoded by TK1 and TK2, catalyze thymidine kinase activity [PMID 6281270, 8380161]. Arabidopsis thaliana posseses two thymidine kinase genes (TK1a and TK1b), and a broad substrate range deoxynucleoside kinase encoded by a single DNK gene that can phosphorylate both 2'-deoxyuridine and 2'-deoxycytidine [PMID 22897443]. Most eubacteria also employ this salvage pathway. However, some organisms, including Escherichia coli and Salmonella enterica enterica serovar Typhi, lack the enzyme that phosphorylates deoxycytidine. The yeast Saccharomyces cerevisiae does not have any deoxyribonucleoside kinases, and thus does not possess this pathway. In addition to these two kinases, the pathway also shows how 2'-deoxycytidine can be salvaged for the synthesis of deoxythymidine nucleotides. This is enabled by deamination to 2'-deoxyuridine, followed by phosphorylation by thymidine kinase to form dUMP. The latter can be converted directly to dTMP by the action of thymidylate synthase (EC 2.1.1.45).

Steps:
1. H+ + H2O + 2'-deoxycytidine => 2'-deoxyuridine + ammonium (EC 3.5.4.5; CYTIDEAM-RXN)
   enzyme: cytidine deaminase [Arabidopsis thaliana], encoded by AT2G19570
   enzyme: deoxycytidine deaminase [Arabidopsis thaliana], encoded by AT2G19570; evidence: PMID 10024464, 10469156. Note: The Arabidopsis cytidine deaminase (CDA) is a homodimer, containing one zinc atom per subunit. It is a typical cytidine deaminase. The heterologously expressed protein was shown to deaminate cytidine and deoxycytidine, and was competitively inhibited by cytosine-containing compounds. The Arabidopsis enzyme shows higher sequence similarity to the E. coli enzyme than to the other known CDAs of eukaryotes. Unlike the mammalian CDAs, the Arabidopsis enzyme was shown not capable of binding RNAs. It did not show any RNA editing activities (C to U editing) in vitro.
2. 2'-deoxyuridine + ATP => H+ + dUMP + ADP (EC 2.7.1.145, 2.7.1.21; DURIDKI-RXN)
   enzyme: 2'-deoxyuridine kinase [Arabidopsis thaliana], encoded by AT1G72040; evidence: PMID 18776467, 22897443. Note: The Arabidopsis thaliana genome contains a gene (DNK) predicted to encode an enzyme similar to the mammalian deoxycytidine kinase (DCK) and the mitochondrial thymidine kinase (TK2). Sequence analysis suggests that this plant enzyme could be a "living fossil" resembling the progenitor of several related mammalian enzymes. The gene was cloned and overexpressed in Escherichia coli, and the recombinant protein was purified. While the enzyme could not phosphorylate thymidine, it could phosphorylate 2'-deoxyadenosine, 2'-deoxyguanosine, 2'-deoxycytidine, and 2'-deoxyuridine. The enzyme has a substrate range almost as broad as the insect deoxynucleoside kinase (EC 2.7.1.145). In a subsequent study the recombinant enzyme was characterized for its kinetic parameters. It was shown that the Km for 2'-deoxyuridine was much higher (561 μM) than for the other three substrates (Kms in the range 14-26 μM).
   enzyme: 2'-deoxyuridine kinase [Arabidopsis thaliana], encoded by AT5G23070; evidence: PMID 22897443. Note: The Arabidopsis thaliana genome contains two genes predicted to encode an enzyme similar to the mammalian cytosolic thymidine kinase", TK1a and TK1b. The amino acid identity between the two proteins is 62%, and the N-terminal of the TK1b protein is extended and contains a putative organelle localization signal. T-DNA insertion lines of TK1a and TK1b mutant genes had normal growth, but double mutants died at an early stage, indicating that the genes encode proteins that catalyze redundant reactions. The two genes were subcloned as glutathione S–transferase-fusions, over-expressed in Escherichia coli and purified. The two enzymes have the same substrate specificity, and phosphorylated 2'-deoxyuridine, thymidine and the antiviral drug 3'-azido-3'-deoxythymidine.
   enzyme: 2'-deoxyuridinee kinase [Arabidopsis thaliana], encoded by AT3G07800; evidence: PMID 22897443. Note: The Arabidopsis thaliana genome contains two genes predicted to encode an enzyme similar to the mammalian cytosolic thymidine kinase", TK1a and TK1b. The amino acid identity between the two proteins is 62%, and the N-terminal of the TK1b protein is extended and contains a putative organelle localization signal. T-DNA insertion lines of TK1a and TK1b mutant genes had normal growth, but double mutants died at an early stage, indicating that the genes encode proteins that catalyze redundant reactions. The two genes were subcloned as glutathione S–transferase-fusions, over-expressed in Escherichia coli and purified. The two enzymes have the same substrate specificity, and phosphorylated 2'-deoxyuridine, thymidine and the antiviral drug 3'-azido-3'-deoxythymidine.
3. a 5,10-methylenetetrahydrofolate + dUMP => dTMP + a 7,8-dihydrofolate (EC 2.1.1.45; THYMIDYLATESYN-RXN)
   enzyme: dihydrofolate reductase/thymidylate synthase [Pisum sativum], encoded by G-15526; evidence: PMID 8621617. Note: The bifunctional dihydrofolate reductase (DHFR)/thymidylate synthase (TS) was purified to apparent homogeneity from pea mitochondria, which appears to be the major subcellular location for this enzyme. The TS-catalyzed reaction produces dihydrofolate, which is the immediate substrate for the DHFR. The polypeptide consists of two domains, one harboring the DHFR activity and the other one containing the TS activity. The spatial distinction has been proved using DHFR and TS specific inhibitors which did not affect the complementary enzyme activity. The DHFR expressed almost the same activity for both mono- and pentaglutamylated substrates. In contrast, TS affinity improved significantly with the increasing number of glutamate residues attached to the substrate. The cDNA encoding the enzyme has been isolated and sequenced (see UniProt entry Q8L6F0).
   enzyme: dihydrofolate reductase/thymidylate synthase [Glycine max], encoded by DHFR-TS; evidence: PMID 7742362. Note: A cDNA clone was isolated from tissues of Glycine max. The cDNA was recombinantly expressed in E.coli, and the encoded protein has 530 amino acids. The protein has two domains, one is 30% identical to the human dihydrofolate reductase, the second domain is 60% identical to the eukaryotic thymidylate synthase. The soybean protein exists as a bifunctional enzyme.
4. thymidine + ATP => H+ + dTMP + ADP (EC 2.7.1.145, 2.7.1.21; THYKI-RXN)
   no enzyme is linked to this step in the database
5. 2'-deoxycytidine + a nucleoside triphosphate => dCMP + a nucleoside pyrophosphate + H+ (EC 2.7.1.74; DEOXYCYTIDINE-KINASE-RXN)
   enzyme: 2'-deoxycytidine kinase [Arabidopsis thaliana], encoded by AT1G72040; evidence: PMID 18776467, 22897443. Note: The Arabidopsis thaliana genome contains a gene (DNK) predicted to encode an enzyme similar to the mammalian deoxycytidine kinase (DCK) and the mitochondrial thymidine kinase (TK2). Sequence analysis suggests that this plant enzyme could be a "living fossil" resembling the progenitor of several related mammalian enzymes. The gene was cloned and overexpressed in Escherichia coli, and the recombinant protein was purified. While the enzyme could not phosphorylate thymidine, it could phosphorylate 2'-deoxyadenosine, 2'-deoxyguanosine, 2'-deoxycytidine, and 2'-deoxyuridine. The enzyme has a substrate range almost as broad as the insect deoxynucleoside kinase (EC 2.7.1.145). In a subsequent study the recombinant enzyme was characterized for its kinetic parameters. It was shown that the Km for 2'-deoxyuridine was much higher (561 μM) than for the other three substrates (Kms in the range 14-26 μM).
   follows step 1

Genes (6): AT2G19570, AT1G72040, AT5G23070, AT3G07800, G-15526, DHFR-TS
